A glycan

## Properties
Mass: 1520.4
Composition: (GlcNAc)5 (Man)3

Name of this glycan: (GlcNAc)5 (Man)3
KEGG glycan G00490

## Cross-references
CCSD
:
2832
3830
4337
5928
6171
6173
6188
6189
6190
6191
6193
6194
6195
6196
6197
6198
6199
6200
6201
6202
6203
6204
6217
19069
21832
22589
25344
28855
30890
30989
31483
32288
33541
34721
37710
42806
44534
44719
44737
GlyTouCan:
G76241TN
JCGGDB:
JCGG-STR008108
